# AT2G40530
Organism: Arabidopsis thaliana

Receptors in cell-cell communication lists:
- AT1G72180: listed by PlantPhoneDB; from literature
- XIP1: listed by PlantPhoneDB; from literature